7,8-dihydroneopterin triphosphate biosynthesis in Delftia acidovorans (strain DSM 14801 / SPH-1)

Class: Cofactor biosynthesis

Sub-pathway: 7,8-dihydroneopterin triphosphate from GTP
Step 1 of 1: GTP cyclohydrolase FolE2, gene folE2 (Daci_3650), UniProt A9C020, EC 3.5.4.16
  GTP + H2O = 7,8-dihydroneopterin 3'-triphosphate + formate + H(+) [RHEA:17473]
  Function: Converts GTP to 7,8-dihydroneopterin triphosphate.
  Evidence for the pathway: by sequence model
